# ZNF461
Organism: Homo sapiens
Identifier: Q8TAF7
Protein name: Zinc finger protein 461

Regulation collected from pathway and interaction resources:
1. NR4A1 (Nuclear receptor subfamily 4immunitygroup A member 1) induces transcription of ZNF461 [ExTRI, NTNU.Curated; PMID 16595694]

Intercellular roles and location: intracellular